MNXR183188: reaction in the MetaNetX namespace

Reaction: 2 Reduced flavoprotein (MNXM728241) + 3-dehydro-6-deoxoteasterone (MNXM732213) + 2 O2 (MNXM735438) = 2 Oxidized flavoprotein (MNXM729105) + 3-dehydroteasterone (MNXM734861) + 3 H2O (WATER)
Not balanced or not checked.
Compounds:
- Reduced flavoprotein (MNXM728241; seedM:cpd12238)
- 3-dehydro-6-deoxoteasterone (MNXM732213; chebi:20710), C28H48O3, charge 0, SMILES CC(C)[C@H](C)[C@@H](O)[C@H](O)[C@@H](C)[C@H]1CC[C@H]2[C@@H]3CC[C@H]4CC(=O)CC[C@]4(C)[C@H]3CC[C@]12C
- O2 (MNXM735438; chebi:15379), O2, charge 0, SMILES O=O
- Oxidized flavoprotein (MNXM729105; seedM:cpd12264)
- 3-dehydroteasterone (MNXM734861; chebi:20000), C28H46O4, charge 0, SMILES CC(C)[C@H](C)[C@@H](O)[C@H](O)[C@@H](C)[C@H]1CC[C@H]2[C@@H]3CC(=O)[C@H]4CC(=O)CC[C@]4(C)[C@H]3CC[C@]12C
- H2O (WATER; mnx:WATER), H2O, charge 0, SMILES [H]O[H]

The same reaction in each source database:
- ModelSEED rxn39811: 2 O2 + 2 Reduced flavoprotein + 3-Dehydro-6-deoxoteasterone = 3 H2O + 2 Oxidized flavoprotein + 3-Dehydroteasterone
